MNXR179530: RXN-8340

Reaction: GTP (MNXM1103553) = diphosphate (MNXM11) + CPD-8111 (MNXM507061)
Not balanced or not checked.
Compounds:
- GTP (MNXM1103553; chebi:37565), C10H12N5O14P3, charge -4, SMILES NC1=NC2=C(N=CN2[C@@H]2O[C@H](COP(=O)([O-])OP(=O)([O-])OP(=O)([O-])[O-])[C@@H](O)[C@H]2O)C(=O)N1
- diphosphate (MNXM11; chebi:33019), HO7P2, charge -3, SMILES [H]OP(=O)([O-])OP(=O)([O-])[O-]
- CPD-8111 (MNXM507061; seedM:cpd29738)

The same reaction in each source database:
- ModelSEED rxn30955 (RXN-8340; reac_1074): GTP = PPi + CPD-8111
